Receptor: EPHB4
Organism: Homo sapiens
Protein name: Ephrin type-B receptor 4

Ligands in cell-cell communication lists:
1. EFNB1 (Ephrin-B1): listed by Baccin 2019 (via LIANA), CellCall (via LIANA), CellChatDB (via LIANA), CellChatDB v2, CellPhoneDB (via LIANA), CellPhoneDB v5, CellTalkDB, Cellinker (via LIANA), ConnectomeDB2025, EMBRACE (via LIANA), ICELLNET v2, LIANA consensus, LRdb, NicheNet v1, NicheNet v2, OmniPath ligrecextra, Pavlicev 2017, Ramilowski 2015, Raredon 2019, connectomeDB2020, iTALK; EPHB signalling; cell-cell contact; Signaling by Ephrin; ligand-receptor; Growth factor: Ephrins; plasma membrane ligand; inferred from the human pair; literature supported; stimulation; Ephrins; PMID 15114347, 24003208, 11114742, 9330863, 22568954, 28408722
2. EFNB2 (Ephrin-B2): listed by Baccin 2019 (via LIANA), CellCall (via LIANA), CellChatDB (via LIANA), CellChatDB v2, CellPhoneDB v5, CellTalkDB, Cellinker (via LIANA), ConnectomeDB2025, EMBRACE (via LIANA), HPMR (via LIANA), ICELLNET v2, LIANA consensus, LRdb, NicheNet v1, NicheNet v2, OmniPath ligrecextra, Pavlicev 2017, Ramilowski 2015, Raredon 2019, connectomeDB2020, iTALK; EPHB signalling; cell-cell contact; Signaling by Ephrin; ligand-receptor; Growth factor: Ephrins; plasma membrane ligand; literature supported; stimulation; Ephrins; PMID 15114347, 24003208, 7534404, 12051776, 9718367, 16357318, 22568954, 24348920, 11114742, 16867992, 9576626, 33961781, 18988627, 26481148, 23331499
3. EFNB3 (Ephrin-B3): listed by Baccin 2019 (via LIANA), CellCall (via LIANA), CellChatDB (via LIANA), CellChatDB v2, CellPhoneDB v5, CellTalkDB, Cellinker (via LIANA), ConnectomeDB2025, EMBRACE (via LIANA), ICELLNET v2, LIANA consensus, LRdb, NicheNet v1, NicheNet v2, OmniPath ligrecextra, Pavlicev 2017, Ramilowski 2015, connectomeDB2020, iTALK; EPHB signalling; cell-cell contact; Signaling by Ephrin; ligand-receptor; Growth factor: Ephrins; plasma membrane ligand; inferred from the human pair; literature supported; PMID 15114347, 24003208, 8755474, 22568954, 11114742, 9330863
4. EPO (Erythropoietin): listed by CellPhoneDB (via LIANA), CellTalkDB, ConnectomeDB2025, ICELLNET v2, LIANA consensus, NicheNet v1, NicheNet v2, connectomeDB2020; Growth factor: Ephrins; secreted ligand; predicted; PMID 26481148, 25586589
5. EFNA4 (Ephrin-A4): listed by ConnectomeDB2025, NicheNet v1; inferred from the human pair; predicted; PMID 22568954
6. 24-Epibrassinolide: listed by MetaLinksDB; metabolite binding; score 339
7. ADP: listed by MetaLinksDB; metabolite binding; score 949
8. APP (Amyloid-beta precursor protein): listed by NicheNet v1; predicted
9. CD99 (CD99 antigen): listed by NicheNet v1; predicted
10. DSC2 (Desmocollin-2): listed by NicheNet v1; predicted
11. DSG2 (Desmoglein-2): listed by NicheNet v1; predicted
12. EFNA1 (Ephrin-A1): listed by NicheNet v1; predicted
13. EFNA2 (Ephrin-A2): listed by NicheNet v1; predicted
14. EFNA3 (Ephrin-A3): listed by NicheNet v1; predicted
15. EFNA5 (Ephrin-A5): listed by NicheNet v1; predicted
16. Fumaric acid: listed by MetaLinksDB; metabolite binding; score 428
17. Gefitinib: listed by MetaLinksDB; metabolite binding; score 349; metabolite inhibition
18. HLA-DRA (HLA class II histocompatibility antigen, DR alpha chain): listed by NicheNet v1; predicted
19. HLA-E (HLA class I histocompatibility antigen, alpha chain E): listed by NicheNet v1; predicted
20. JAG2 (Protein jagged-2): listed by NicheNet v1; predicted
21. L-2,4-diaminobutyric acid: listed by MetaLinksDB; metabolite binding; score 428
22. PCDH7 (Protocadherin-7): listed by NicheNet v1; predicted
23. Sulfate: listed by MetaLinksDB; metabolite binding; score 800
24. Sunitinib: listed by MetaLinksDB; metabolite binding; score 389; metabolite inhibition
25. beta-Sitostenone: listed by MetaLinksDB; metabolite binding; score 428